# (S)-citramalyl-CoA lyase
KEGG ortholog K11390
Symbol: CLYBL
EC: 4.1.3.25

[Reactions catalysed]
* (3S)-Citramalyl-CoA <=> Acetyl-CoA + Pyruvate (R00237)

[Pathways]
* C5-Branched dibasic acid metabolism (map00660)
* Metabolic pathways (map01100)

[Functional classification]
* Enzymes > 4. Lyases > 4.1  Carbon-carbon lyases > 4.1.3  Oxo-acid-lyases > 4.1.3.25  (S)-citramalyl-CoA lyase

[Genes in model organisms]
* Homo sapiens (human): CLYBL
* Mus musculus (house mouse): Clybl
* Caenorhabditis elegans (nematode): C01G10.7
* Rattus norvegicus (rat): Clybl
* Danio rerio (zebrafish): clybl

[Cross-references]
* GO: 0047777

[References]
* Shen H et al. The Human Knockout Gene CLYBL Connects Itaconate to Vitamin B(12). Cell 171:771-782.e11 (2017) doi:10.1016/j.cell.2017.09.051
